T-box(Pro) regulon
Clostridium kluyveri DSM 555, RegPrecise 3

Biological process: Amino acid metabolism
Effector: Pro-tRNA
Regulator family: RF00230
Regulog: T-box(Pro) - Clostridiaceae
Regulator type: RNA regulatory element
Size: 1 genes in 1 operons
Method: comparative genomics reconstruction; positions are relative to the first gene's start codon

Regulated operons:
- proS2. Element: AAAATGCAAAGAAGG... at -285 (score 115). Genes: proS2 (CKL_0602): Prolyl-tRNA synthetase (EC 6.1.1.15) ## Archaeal type.
